Source: MetaCyc pathway diagram

Processes:
1. GGPP => (+)-copalyl diphosphate
   catalysed by: abietadiene synthase; (13E)-labda-7,13-dien-15-ol synthase [multifunctional]; multiradiene synthase / ent-copalyl diphosphate synthase; chloroplastic isopimara-7,15-diene synthase [plastid]; levopimaradiene/abietadiene synthase; copalyl diphosphate synthase
2. (+)-copalyl diphosphate => diphosphate + (+)-isopimara-7,15-diene
   catalysed by: chloroplastic isopimara-7,15-diene synthase [plastid]
3. H+ + NADPH + (+)-isopimara-7,15-diene + O2 => NADP+ + isopimaradienol + H2O
4. NADPH + isopimaradienol + H+ + O2 => isopimaradiene-diol + H2O + NADP+
   catalysed by: PtAO
5. isopimaradiene-diol => H2O + isopimaradienal
6. O2 + NADPH + isopimaradienal => NADP+ + H2O + isopimarate
   catalysed by: PtAO

This is the pathway isopimaric acid biosynthesis

Identifier: PWY-5422
